Caption: Proposed model for the regulation of MLK3 by CDK1 and CDK2 in ovarian cancer cell cycle progression. Phosphorylation of MLK3 by CDK2 on Ser770 during late G1/S phase increases MLK3 activity, which causes activation of the JNK pathway. In late G2 and early M phases, phosphorylation of MLK3 by CDK1 on Ser548 inhibits MLK3 activity and causes inactivation of the JNK pathway, thereby allowing ovarian cancer cells to progress through the cell cycle. CDK1, cyclin-dependent kinase 1; CDK2, cyclin-dependent kinase 2; JNK, c-Jun N-terminal kinase; MLK3, mixed lineage kinase 3.
Paper: Phosphorylation of mixed lineage kinase MLK3 by cyclin-dependent kinases CDK1 and CDK2 controls ovarian cancer cell division. Luis Cedeno-Rosario, et al. J Biol Chem. 2022 Aug;298(8):102263. PMC9399292, F6
Pathway figure: Phosphorylation of mixed lineage kinase MLK3 by cyclin-dependent kinases CDK1 and CDK2 controls ovarian cancer cell division
